Pathway: lipid IV(A) biosynthesis
Organism: Anaeromyxobacter sp. (strain K)

Class: Glycolipid biosynthesis

Sub-pathway: lipid IV(A) from (3R)-3-hydroxytetradecanoyl-[acyl-carrier-protein] and UDP-N-acetyl-alpha-D-glucosamine
Step 1 of 6: Acyl-[acyl-carrier-protein]--UDP-N-acetylglucosamine O-acyltransferase, gene lpxA (AnaeK_1144), UniProt B4UGV2, EC 2.3.1.129
  a (3R)-hydroxyacyl-[ACP] + UDP-N-acetyl-alpha-D-glucosamine = a UDP-3-O-[(3R)-3-hydroxyacyl]-N-acetyl-alpha-D-glucosamine + holo-[ACP] [RHEA:67812]
  Location: Cytoplasm
  Evidence for the pathway: by sequence model
Step 6 of 6: Tetraacyldisaccharide 4'-kinase, gene lpxK (AnaeK_2699), UniProt B4UHQ4, EC 2.7.1.130
  a lipid A disaccharide + ATP = a lipid IVA + ADP + H(+) [RHEA:67840]
  Evidence for the pathway: by sequence model
